cis-(homo)2aconitate (cpd15882) in ModelSEED biochemistry

formula C8H7O6, charge -3, mass 199.0; SMILES O=C([O-])/C=C(/CCCC(=O)[O-])C(=O)[O-]; InChIKey WXZASCSXAMHFCX-PLNGDYQASA-K

Synonyms: (1Z)-pent-1-ene-1,2,5-tricarboxylate; (Z)-1,2,5-pent-1-enetricarboxylate(3-); (Z)-1,2,5-pent-1-enetricarboxylic acid; (Z)-dihomoaconitate(3-); cis-dihomoaconitate; cis-(Homo)2-aconitate; cis-(homo)2aconitate(3-)

KEGG C20581; MetaCyc CPD-153; ChEBI 72710; BiGG h2acon_C

Formed in:
- (R)-(homo)2citrate <=> H2O + cis-(homo)2aconitate (rxn10595, EC 4.2.1.114)
Consumed in:
- H2O + cis-(homo)2aconitate <=> (-)threo-iso(homo)2citrate (rxn10468, EC 4.2.1.114)